Pathway: Secondary metabolite biosynthesis
Organism: Aspergillus hancockii

Class: Secondary metabolite biosynthesis

Member: O-acetyltransferase hkm3, UniProt P0DUL1, EC 2.3.1.-
  hancockiamide A + acetyl-CoA => hancockiamide B + CoA + H(+) [RHEA:81139] PMID:33242032
  hancockiamide G + acetyl-CoA => hancockiamide C + CoA + H(+) [RHEA:81143] PMID:33242032
  Function: O-acetyltransferase; part of the gene cluster that mediates the biosynthesis of hancockiamides, an unusual new family of N-cinnamoylated piperazines (PubMed:33242032). The NRPS hkm10 and the NmrA-like reductase hkm9 are proposed to convert two molecules of L-Phe to the intermediary piperazine called xenocockiamide A (Probable). Xenocockiamide A is then converted to hancockiamide D via a series of hydroxylations and O-methylations (Probable). The tyrosinase hkm6 may catalyze an aromatic hydroxylation, then the 2-oxoglutarate-dependent Fe(II) dioxygenase hkm4 and the FAD-dependent phenol hydroxylase hkm7 may catalyze consecutive hydroxylations to install 2 more hydroxy groups, and the methyltransferase hkm8 probably catalyzes two methylations using 2 molecules of S-adenosyl-L-methionine (SAM) (Probable). The NRPS hkm11 activates and transfers trans-cinnamate supplied by the PAL hkm12 to hancockiamide D and produces hancockiamide A (PubMed:33242032). NRPS Hkm11 has the flexibility to tolerate the bulky hancockiamide G as a substrate and the absence of the acetyl-transferase hkm3 opens up the opportunity for hkm11 to introduce a second N-cinnamoyl moiety (PubMed:33242032). The cytochrome P450 monooxygenase hkm5 catalyzes the methylenedioxy bridge formation, converting hancockiamide A into hancockiamide G (PubMed:33242032). Hkm5 can also convert hancockiamide B into hancockiamide C, and hancockiamide D into hancockiamide H (PubMed:33242032). The N-acetyltransferase hkm3 finally transfers an acetyl group to 1-N of piperazine, converting hancockiamide A into hancockiamide B and hancockiamide G into hancockiamide C (PubMed:33242032).
  Evidence for the pathway: experimental (PMID:33242032)
Member: Dioxygenase hkm4, UniProt P0DUL2, EC 1.14.11.-
  Cofactors: Fe cation
  Function: Dioxygenase; part of the gene cluster that mediates the biosynthesis of hancockiamides, an unusual new family of N-cinnamoylated piperazines (PubMed:33242032). The NRPS hkm10 and the NmrA-like reductase hkm9 are proposed to convert two molecules of L-Phe to the intermediary piperazine called xenocockiamide A (Probable). Xenocockiamide A is then converted to hancockiamide D via a series of hydroxylations and O-methylations (Probable). The tyrosinase hkm6 may catalyze an aromatic hydroxylation, then the 2-oxoglutarate-dependent Fe(II) dioxygenase hkm4 and the FAD-dependent phenol hydroxylase hkm7 may catalyze consecutive hydroxylations to install 2 more hydroxy groups, and the methyltransferase hkm8 probably catalyzes two methylations using 2 molecules of S-adenosyl-L-methionine (SAM) (Probable). The NRPS hkm11 activates and transfers trans-cinnamate supplied by the PAL hkm12 to hancockiamide D and produces hancockiamide A (PubMed:33242032). NRPS Hkm11 has the flexibility to tolerate the bulky hancockiamide G as a substrate and the absence of the acetyl-transferase hkm3 opens up the opportunity for hkm11 to introduce a second N-cinnamoyl moiety (PubMed:33242032). The cytochrome P450 monooxygenase hkm5 catalyzes the methylenedioxy bridge formation, converting hancockiamide A into hancockiamide G (PubMed:33242032). Hkm5 can also convert hancockiamide B into hancockiamide C, and hancockiamide D into hancockiamide H (PubMed:33242032). The N-acetyltransferase hkm3 finally transfers an acetyl group to 1-N of piperazine, converting hancockiamide A into hancockiamide B and hancockiamide G into hancockiamide C (PubMed:33242032).
  Evidence for the pathway: curator inference (PMID:33242032)
Member: Cytochrome P450 monooxygenase hkm5, UniProt P0DUL3, EC 1.-.-.-
  hancockiamide A + reduced [NADPH--hemoprotein reductase] + O2 => hancockiamide G + oxidized [NADPH--hemoprotein reductase] + 2 H2O + H(+) [RHEA:81087] PMID:33242032
  hancockiamide B + reduced [NADPH--hemoprotein reductase] + O2 => hancockiamide C + oxidized [NADPH--hemoprotein reductase] + 2 H2O + H(+) [RHEA:81127] PMID:33242032
  hancockiamide D + reduced [NADPH--hemoprotein reductase] + O2 => hancockiamide H + oxidized [NADPH--hemoprotein reductase] + 2 H2O + H(+) [RHEA:81131] PMID:33242032
  Cofactors: heme
  Location: Membrane; Single-pass membrane protein
  Evidence for the pathway: experimental (PMID:33242032)
Member: FAD-dependent monooxygenase hkm7, UniProt P0DUL5, EC 1.-.-.-
  Function: FAD-dependent monooxygenase; part of the gene cluster that mediates the biosynthesis of hancockiamides, an unusual new family of N-cinnamoylated piperazines (PubMed:33242032). The NRPS hkm10 and the NmrA-like reductase hkm9 are proposed to convert two molecules of L-Phe to the intermediary piperazine called xenocockiamide A (Probable). Xenocockiamide A is then converted to hancockiamide D via a series of hydroxylations and O-methylations (Probable). The tyrosinase hkm6 may catalyze an aromatic hydroxylation, then the 2-oxoglutarate-dependent Fe(II) dioxygenase hkm4 and the FAD-dependent phenol hydroxylase hkm7 may catalyze consecutive hydroxylations to install 2 more hydroxy groups, and the methyltransferase hkm8 probably catalyzes two methylations using 2 molecules of S-adenosyl-L-methionine (SAM) (Probable). The NRPS hkm11 activates and transfers trans-cinnamate supplied by the PAL hkm12 to hancockiamide D and produces hancockiamide A (PubMed:33242032). NRPS Hkm11 has the flexibility to tolerate the bulky hancockiamide G as a substrate and the absence of the acetyl-transferase hkm3 opens up the opportunity for hkm11 to introduce a second N-cinnamoyl moiety (PubMed:33242032). The cytochrome P450 monooxygenase hkm5 catalyzes the methylenedioxy bridge formation, converting hancockiamide A into hancockiamide G (PubMed:33242032). Hkm5 can also convert hancockiamide B into hancockiamide C, and hancockiamide D into hancockiamide H (PubMed:33242032). The N-acetyltransferase hkm3 finally transfers an acetyl group to 1-N of piperazine, converting hancockiamide A into hancockiamide B and hancockiamide G into hancockiamide C (PubMed:33242032).
  Evidence for the pathway: curator inference (PMID:33242032)
Member: O-methyltransferase hkm8, UniProt P0DUL6, EC 2.1.1.-
  Function: O-methyltransferase; part of the gene cluster that mediates the biosynthesis of hancockiamides, an unusual new family of N-cinnamoylated piperazines (PubMed:33242032). The NRPS hkm10 and the NmrA-like reductase hkm9 are proposed to convert two molecules of L-Phe to the intermediary piperazine called xenocockiamide A (Probable). Xenocockiamide A is then converted to hancockiamide D via a series of hydroxylations and O-methylations (Probable). The tyrosinase hkm6 may catalyze an aromatic hydroxylation, then the 2-oxoglutarate-dependent Fe(II) dioxygenase hkm4 and the FAD-dependent phenol hydroxylase hkm7 may catalyze consecutive hydroxylations to install 2 more hydroxy groups, and the methyltransferase hkm8 probably catalyzes two methylations using 2 molecules of S-adenosyl-L-methionine (SAM) (Probable). The NRPS hkm11 activates and transfers trans-cinnamate supplied by the PAL hkm12 to hancockiamide D and produces hancockiamide A (PubMed:33242032). NRPS Hkm11 has the flexibility to tolerate the bulky hancockiamide G as a substrate and the absence of the acetyl-transferase hkm3 opens up the opportunity for hkm11 to introduce a second N-cinnamoyl moiety (PubMed:33242032). The cytochrome P450 monooxygenase hkm5 catalyzes the methylenedioxy bridge formation, converting hancockiamide A into hancockiamide G (PubMed:33242032). Hkm5 can also convert hancockiamide B into hancockiamide C, and hancockiamide D into hancockiamide H (PubMed:33242032). The N-acetyltransferase hkm3 finally transfers an acetyl group to 1-N of piperazine, converting hancockiamide A into hancockiamide B and hancockiamide G into hancockiamide C (PubMed:33242032).
  Evidence for the pathway: curator inference (PMID:33242032)
Member: NmrA-like family domain-containing oxidoreductase hkm9, UniProt P0DUL7, EC 1.-.-.-
  Function: NmrA-like family domain-containing oxidoreductase; part of the gene cluster that mediates the biosynthesis of hancockiamides, an unusual new family of N-cinnamoylated piperazines (PubMed:33242032). The NRPS hkm10 and the NmrA-like reductase hkm9 are proposed to convert two molecules of L-Phe to the intermediary piperazine called xenocockiamide A (Probable). Xenocockiamide A is then converted to hancockiamide D via a series of hydroxylations and O-methylations (Probable). The tyrosinase hkm6 may catalyze an aromatic hydroxylation, then the 2-oxoglutarate-dependent Fe(II) dioxygenase hkm4 and the FAD-dependent phenol hydroxylase hkm7 may catalyze consecutive hydroxylations to install 2 more hydroxy groups, and the methyltransferase hkm8 probably catalyzes two methylations using 2 molecules of S-adenosyl-L-methionine (SAM) (Probable). The NRPS hkm11 activates and transfers trans-cinnamate supplied by the PAL hkm12 to hancockiamide D and produces hancockiamide A (PubMed:33242032). NRPS Hkm11 has the flexibility to tolerate the bulky hancockiamide G as a substrate and the absence of the acetyl-transferase hkm3 opens up the opportunity for hkm11 to introduce a second N-cinnamoyl moiety (PubMed:33242032). The cytochrome P450 monooxygenase hkm5 catalyzes the methylenedioxy bridge formation, converting hancockiamide A into hancockiamide G (PubMed:33242032). Hkm5 can also convert hancockiamide B into hancockiamide C, and hancockiamide D into hancockiamide H (PubMed:33242032). The N-acetyltransferase hkm3 finally transfers an acetyl group to 1-N of piperazine, converting hancockiamide A into hancockiamide B and hancockiamide G into hancockiamide C (PubMed:33242032).
  Evidence for the pathway: curator inference (PMID:33242032)
Member: Non-canonical nonribosomal peptide synthetase hkm10, UniProt P0DUL8, EC 6.3.2.-
  Function: Non-canonical nonribosomal peptide synthetase; part of the gene cluster that mediates the biosynthesis of hancockiamides, an unusual new family of N-cinnamoylated piperazines (PubMed:33242032). The NRPS hkm10 and the NmrA-like reductase hkm9 are proposed to convert two molecules of L-Phe to the intermediary piperazine called xenocockiamide A (Probable). Xenocockiamide A is then converted to hancockiamide D via a series of hydroxylations and O-methylations (Probable). The tyrosinase hkm6 may catalyze an aromatic hydroxylation, then the 2-oxoglutarate-dependent Fe(II) dioxygenase hkm4 and the FAD-dependent phenol hydroxylase hkm7 may catalyze consecutive hydroxylations to install 2 more hydroxy groups, and the methyltransferase hkm8 probably catalyzes two methylations using 2 molecules of S-adenosyl-L-methionine (SAM) (Probable). The NRPS hkm11 activates and transfers trans-cinnamate supplied by the PAL hkm12 to hancockiamide D and produces hancockiamide A (PubMed:33242032). NRPS Hkm11 has the flexibility to tolerate the bulky hancockiamide G as a substrate and the absence of the acetyl-transferase hkm3 opens up the opportunity for hkm11 to introduce a second N-cinnamoyl moiety (PubMed:33242032). The cytochrome P450 monooxygenase hkm5 catalyzes the methylenedioxy bridge formation, converting hancockiamide A into hancockiamide G (PubMed:33242032). Hkm5 can also convert hancockiamide B into hancockiamide C, and hancockiamide D into hancockiamide H (PubMed:33242032). The N-acetyltransferase hkm3 finally transfers an acetyl group to 1-N of piperazine, converting hancockiamide A into hancockiamide B and hancockiamide G into hancockiamide C (PubMed:33242032).
  Evidence for the pathway: curator inference (PMID:33242032)
Member: Nonribosomal peptide synthetase hkm11, UniProt P0DUL9, EC 6.3.2.-
  hancockiamide D + (E)-cinnamate + ATP => hancockiamide A + AMP + diphosphate [RHEA:81083] PMID:33242032
  hancockiamide H + (E)-cinnamate + ATP => hancockiamide G + AMP + diphosphate [RHEA:81135] PMID:33242032
  Function: Nonribosomal peptide synthetase; part of the gene cluster that mediates the biosynthesis of hancockiamides, an unusual new family of N-cinnamoylated piperazines (PubMed:33242032). The NRPS hkm10 and the NmrA-like reductase hkm9 are proposed to convert two molecules of L-Phe to the intermediary piperazine called xenocockiamide A (Probable). Xenocockiamide A is then converted to hancockiamide D via a series of hydroxylations and O-methylations (Probable). The tyrosinase hkm6 may catalyze an aromatic hydroxylation, then the 2-oxoglutarate-dependent Fe(II) dioxygenase hkm4 and the FAD-dependent phenol hydroxylase hkm7 may catalyze consecutive hydroxylations to install 2 more hydroxy groups, and the methyltransferase hkm8 probably catalyzes two methylations using 2 molecules of S-adenosyl-L-methionine (SAM) (Probable). The NRPS hkm11 activates and transfers trans-cinnamate supplied by the PAL hkm12 to hancockiamide D and produces hancockiamide A (PubMed:33242032). NRPS Hkm11 has the flexibility to tolerate the bulky hancockiamide G as a substrate and the absence of the acetyl-transferase hkm3 opens up the opportunity for hkm11 to introduce a second N-cinnamoyl moiety (PubMed:33242032). The cytochrome P450 monooxygenase hkm5 catalyzes the methylenedioxy bridge formation, converting hancockiamide A into hancockiamide G (PubMed:33242032). Hkm5 can also convert hancockiamide B into hancockiamide C, and hancockiamide D into hancockiamide H (PubMed:33242032). The N-acetyltransferase hkm3 finally transfers an acetyl group to 1-N of piperazine, converting hancockiamide A into hancockiamide B and hancockiamide G into hancockiamide C (PubMed:33242032).
  Evidence for the pathway: experimental (PMID:33242032)
Member: Phenylalanine ammonia-lyase hkm12, UniProt P0DUM0, EC 4.3.1.24
  L-phenylalanine => (E)-cinnamate + NH4(+) [RHEA:21384] PMID:33242032
  Function: Phenylalanine ammonia-lyase; part of the gene cluster that mediates the biosynthesis of hancockiamides, an unusual new family of N-cinnamoylated piperazines (PubMed:33242032). The NRPS hkm10 and the NmrA-like reductase hkm9 are proposed to convert two molecules of L-Phe to the intermediary piperazine called xenocockiamide A (Probable). Xenocockiamide A is then converted to hancockiamide D via a series of hydroxylations and O-methylations (Probable). The tyrosinase hkm6 may catalyze an aromatic hydroxylation, then the 2-oxoglutarate-dependent Fe(II) dioxygenase hkm4 and the FAD-dependent phenol hydroxylase hkm7 may catalyze consecutive hydroxylations to install 2 more hydroxy groups, and the methyltransferase hkm8 probably catalyzes two methylations using 2 molecules of S-adenosyl-L-methionine (SAM) (Probable). The NRPS hkm11 activates and transfers trans-cinnamate supplied by the PAL hkm12 to hancockiamide D and produces hancockiamide A (PubMed:33242032). NRPS Hkm11 has the flexibility to tolerate the bulky hancockiamide G as a substrate and the absence of the acetyl-transferase hkm3 opens up the opportunity for hkm11 to introduce a second N-cinnamoyl moiety (PubMed:33242032). The cytochrome P450 monooxygenase hkm5 catalyzes the methylenedioxy bridge formation, converting hancockiamide A into hancockiamide G (PubMed:33242032). Hkm5 can also convert hancockiamide B into hancockiamide C, and hancockiamide D into hancockiamide H (PubMed:33242032). The N-acetyltransferase hkm3 finally transfers an acetyl group to 1-N of piperazine, converting hancockiamide A into hancockiamide B and hancockiamide G into hancockiamide C (PubMed:33242032).
  Evidence for the pathway: curator inference (PMID:33242032)
Member: Oxidase hkm6, UniProt P0DUQ0, EC 1.14.-.-
  Cofactors: Cu(2+)
  Function: Oxidase; part of the gene cluster that mediates the biosynthesis of hancockiamides, an unusual new family of N-cinnamoylated piperazines (PubMed:33242032). The NRPS hkm10 and the NmrA-like reductase hkm9 are proposed to convert two molecules of L-Phe to the intermediary piperazine called xenocockiamide A (Probable). Xenocockiamide A is then converted to hancockiamide D via a series of hydroxylations and O-methylations (Probable). The tyrosinase hkm6 may catalyze an aromatic hydroxylation, then the 2-oxoglutarate-dependent Fe(II) dioxygenase hkm4 and the FAD-dependent phenol hydroxylase hkm7 may catalyze consecutive hydroxylations to install 2 more hydroxy groups, and the methyltransferase hkm8 probably catalyzes two methylations using 2 molecules of S-adenosyl-L-methionine (SAM) (Probable). The NRPS hkm11 activates and transfers trans-cinnamate supplied by the PAL hkm12 to hancockiamide D and produces hancockiamide A (PubMed:33242032). NRPS Hkm11 has the flexibility to tolerate the bulky hancockiamide G as a substrate and the absence of the acetyl-transferase hkm3 opens up the opportunity for hkm11 to introduce a second N-cinnamoyl moiety (PubMed:33242032). The cytochrome P450 monooxygenase hkm5 catalyzes the methylenedioxy bridge formation, converting hancockiamide A into hancockiamide G (PubMed:33242032). Hkm5 can also convert hancockiamide B into hancockiamide C, and hancockiamide D into hancockiamide H (PubMed:33242032). The N-acetyltransferase hkm3 finally transfers an acetyl group to 1-N of piperazine, converting hancockiamide A into hancockiamide B and hancockiamide G into hancockiamide C (PubMed:33242032).
  Evidence for the pathway: curator inference (PMID:33242032)
